Pathway: NAD(+) biosynthesis
Organism: Staphylococcus aureus (strain MSSA476)

Class: Cofactor biosynthesis

Sub-pathway: deamido-NAD(+) from nicotinate D-ribonucleotide
Step 1 of 1: Probable nicotinate-nucleotide adenylyltransferase, gene nadD (SAS1531), UniProt Q6G8X4, EC 2.7.7.18
  nicotinate beta-D-ribonucleotide + ATP + H(+) = deamido-NAD(+) + diphosphate [RHEA:22860]
  Evidence for the pathway: by sequence model

Sub-pathway: NAD(+) from deamido-NAD(+) (ammonia route)
Step 1 of 1: NH(3)-dependent NAD(+) synthetase, gene nadE (SAS1836), UniProt Q6G820, EC 6.3.1.5
  deamido-NAD(+) + NH4(+) + ATP = AMP + diphosphate + NAD(+) + H(+) [RHEA:21188]
  Function: Catalyzes the ATP-dependent amidation of deamido-NAD to form NAD. Uses ammonia as a nitrogen source.
  Evidence for the pathway: by sequence model
